L-serine biosynthesis in Dichelobacter nodosus (strain VCS1703A)

Class: Amino-acid biosynthesis

Sub-pathway: L-serine from 3-phospho-D-glycerate
Step 2 of 3: Phosphoserine aminotransferase, gene serC (DNO_0670), UniProt A5EV80, EC 2.6.1.52
  O-phospho-L-serine + 2-oxoglutarate = 3-phosphooxypyruvate + L-glutamate [RHEA:14329]
  4-(phosphooxy)-L-threonine + 2-oxoglutarate = (R)-3-hydroxy-2-oxo-4-phosphooxybutanoate + L-glutamate [RHEA:16573]
  Cofactors: pyridoxal 5'-phosphate
  Location: Cytoplasm
  Function: Catalyzes the reversible conversion of 3-phosphohydroxypyruvate to phosphoserine and of 3-hydroxy-2-oxo-4-phosphonooxybutanoate to phosphohydroxythreonine.
  Evidence for the pathway: by sequence model
